Methylpentynol (INN)
KEGG drug D07332
Also called: Meparfynol; Methylparafynol; Atemorin (TN)

## Properties
- Formula: C6H10O
- Exact mass: 98.0732
- Mol weight: 98.14

## Efficacy
- Sedative-hypnotic

## Interactions
- DDI search

## Classification
- Anatomical Therapeutic Chemical (ATC) classification > N NERVOUS SYSTEM > N05 PSYCHOLEPTICS > N05C HYPNOTICS AND SEDATIVES > N05CM Other hypnotics and sedatives > N05CM15 Methylpentynol

## Comment
- ATC code: N05CM15

## Cross-references
- CAS: 77-75-8
- PubChem: 51091669
- LigandBox: D07332
- J-GLOBAL: J4.212I
